Reaction: D-threitol (MNXM1371603) + NADP(+) (MNXM5) = H(+) (MNXM1) + D-erythrulose (MNXM3572) + NADPH (MNXM738702)
Mass and charge balanced.
Compounds:
- D-threitol (MNXM1371603; chebi:48300), C4H10O4, charge 0, SMILES OC[C@@H](O)[C@H](O)CO
- NADP(+) (MNXM5; chebi:58349), C21H25N7O17P3, charge -3, SMILES NC(=O)C1=CC=C[N+]([C@@H]2O[C@H](COP(=O)([O-])OP(=O)([O-])OC[C@H]3O[C@@H](N4C=NC5=C4N=CN=C5N)[C@H](OP(=O)([O-])[O-])[C@@H]3O)[C@@H](O)[C@H]2O)=C1
- H(+) (MNXM1; mnx:PROTON), H, charge 1, SMILES [H+]
- D-erythrulose (MNXM3572; chebi:16023), C4H8O4, charge 0, SMILES O=C(CO)[C@H](O)CO
- NADPH (MNXM738702; chebi:57783), C21H26N7O17P3, charge -4, SMILES NC(=O)C1=CN([C@@H]2O[C@H](COP(=O)([O-])OP(=O)([O-])OC[C@H]3O[C@@H](N4C=NC5=C4N=CN=C5N)[C@H](OP(=O)([O-])[O-])[C@@H]3O)[C@@H](O)[C@H]2O)C=CC1

The same reaction in each source database:
- KEGG: D-Threitol + NADP+ <=> D-Erythrulose + NADPH + H+
- MetaCyc: D-threitol + NADP+ = D-erythrulose + NADPH + H+
- Rhea: D-threitol + NADP(+) = D-erythrulose + NADPH + H(+)
- SABIO-RK: H+ + NADPH + D-Erythrulose = NADP+ + D-Threitol
- ModelSEED: NADP + D-Threitol = NADPH + H+ + D-Erythrulose

Names: D-threitol:NADP+ oxidoreductase; D-erythrulose reductase; R08573; erythritol:NADP+ oxidoreductase; erythrulose reductase
EC numbers: 1.1.1.162 (erythrulose reductase)
Source identifiers: KEGG R08573, MetaCyc RXN-17773, Rhea 18005, SABIO-RK 11680, ModelSEED rxn14150
MetaNetX MNXR112105
